Tubd1 (MGI:MGI:1891826)
GO-CAM causal activity model. Organism: Mus musculus.

Other statements:
- Tubd1 (located in cytoplasm) [direct assay: PMID 10753753]
- Tubd1 (located in nucleus) [direct assay: PMID 10753753]